Ortholog: autotransporter serine protease
KEGG ortholog K12688
Symbol: sphB1, nalP, ausP
EC: 3.4.21.-

[Pathways]
  Pertussis (map05133)

[Functional classification]
  KEGG Orthology (KO) > Brite Hierarchies > Protein families: signaling and cellular processes > Transporters
  KEGG Orthology (KO) > Brite Hierarchies > Protein families: signaling and cellular processes > Secretion system
  Transporters > Other transporters > Pores ion channels
  Secretion system > Type V secretion system > Autotransporter-1 (AT-1) family

[Cross-references]
  TC: 1.B.12.9

[References]
  Oomen CJ et al. Structure of the translocator domain of a bacterial autotransporter. EMBO J 23:1257-66 (2004) doi:10.1038/sj.emboj.7600148
  Coutte L et al. Subtilisin-like autotransporter serves as maturation protease in a bacterial secretion pathway. EMBO J 20:5040-8 (2001) doi:10.1093/emboj/20.18.5040
